Source: MetaCyc pathway diagram

Processes:
1. rot-2'-enonate + A + H+ => A(H2) + rotenone
2. rot-2'-enonate => 4'-hydroxy-rot-2'-enonate
3. A + H+ + 4'-hydroxy-rot-2'-enonate => A(H2) + amorphigenin
4. O2 + rotenone + A(H2) => amorphigenin + A + H2O
5. rot-2'-enonate => 5'-hydroxy-rot-2'-enonate
6. A + 5'-hydroxy-rot-2'-enonate + H+ => A(H2) + amorphigenin

Pathway name: rotenoid biosynthesis I

Identifier: PWY-5775
